Causal activity model. Organism: Homo sapiens.

1. cholesterol transfer activity, enabled by GRAMD1A [PMID 31724953]
   cholesterol (located in cytoplasmic side of plasma membrane) => cholesterol (located in cytoplasmic side of endoplasmic reticulum membrane) [PMID 31724953]
   occurs in: endoplasmic reticulum-plasma membrane contact site [PMID 31724953]
   part of: cholesterol homeostasis [PMID 31724953]

Gene products: GRAMD1A

Model: Cholesterol transport regulated by GRAMD1A (Human)